Possible Homo sapiens genes, matched automatically to the figure's text: BMP2, BMP4, BMPR1A, BMP10, BMPR2, ACVR2A, ACVR2B, SMAD5, SMAD1, SMAD9, TGFBR1, TGFBR2

Caption: SMAD4 in the transforming growth factor-beta (TGFβ) signalling pathway. SMAD4 is a central element in SMAD-dependent TGFβ signalling. For each ligand, specific receptors and receptor-associated SMADs are activated. BMPR1A and SMAD4 have been identified in juvenile polyposis syndrome, ALK1/ACVRL1, ENG and SMAD4 in hereditary haemorrhagic telangiectasia, TGFBR1, TGFBR2, SMAD2 and SMAD3 in connective tissue disorders (Loeys-Dietz syndrome)
Paper: Phenotypic characterisation of SMAD4 variant carriers. Claire Caillot, et al. J Med Genet. 2024 Aug;61(8). PMC11287639, F1
Pathway figure: SMAD4 in the transforming growth factor-beta (TGFB) signalling pathway
